Pathway figure: Glycolysis gene Gpi1 is required for homeostatic TH17 cells in normal tissue whereby high oxygen levels allow pentose phosphate pathway (PPP) and OXPHOS to compensate for the loss of Gpi1
Paper: TH17 cells…Sorting the good out from the bad. Junwei Li, et al. Signal Transduct Target Ther. 2020;5:207. PMC7502076, F1

Caption: The glycolysis gene Gpi1 is required for homeostatic TH17 cells in normal tissue whereby high oxygen levels allow pentose phosphate pathway (PPP) and OXPHOS to compensate for the loss of Gpi1. In hypoxic inflamed tissue, the loss of OXPHOS occurs, thus making Gpi1 essential for the survival of pathogenic TH17 cells. Hence, metabolic redundancy varies according to the microenvironment, and Gpi1 may be a therapeutic target in certain settings
